szy-17 (WB:WBGene00077745)
Organism: Caenorhabditis elegans
Type: Gene Ontology causal activity model

Annotated activities:
- WBGene00077745 acts causally upstream of or within meiotic chromosome segregation [mutant phenotype: PMID 17446307]
- WBGene00077745 acts causally upstream of or within centrosome duplication [genetic interaction: PMID 17446307]